urea degradation I

Organisms with evidence: Saccharomyces cerevisiae, Pseudomonas sp. ADP, Rhizobium johnstonii 3841, Mycosarcoma maydis
Source: MetaCyc

Identifier: PWY-5703
Pathway class: Urea Degradation
Part of: superpathway of allantoin degradation in yeast
Expected taxonomic range: Bacteria; Chlorophyta; Rhodophyta; Fungi

Reactions in order:
1. ATP + urea + CO2 + H2O => 2 H+ + ADP + phosphate + urea-1-carboxylate (EC 6.3.4.6; UREA-CARBOXYLASE-RXN)
   enzyme: urea carboxylase [Saccharomyces cerevisiae], encoded by DUR1,2 (YBR208C); cofactors: biotin; activated by Mg2+ (allosteric)
2. urea-1-carboxylate + H2O => 2 carbamate + H+ (RXN-20065)
   enzyme: allophanate hydrolase [Pseudomonas sp. ADP], encoded by atzF (Q936X2)
   enzyme: allophanate hydrolase [Rhizobium leguminosarum], encoded by atzF (Q1M8E8)
   enzyme: allophanate hydrolase [Saccharomyces cerevisiae], encoded by DUR1,2 (YBR208C)
3. carbamate + 2 H+ => CO2 + ammonium (EC 4.2.1.104; RXN0-5222; spontaneous)
   enzyme: cyanase [Ustilago maydis], encoded by cyn1 (UMAG_11378)

Genes (3): DUR1,2, atzF, cyn1
